gibberellin inactivation I (2β-hydroxylation)

Organism: Arabidopsis thaliana
Source: AraCyc PMN 17

Identifier: PWY-102
Pathway class: Gibberellin Degradation; Gibberellin Inactivation; Metabolic Clusters
References: PMID 10200325, 5638147, 12475622

Summary:
Supporting evidence for this pathway in Arabidopsis thaliana col: The expected taxonomic range of the pathway includes Arabidopsis thaliana col, and, enzyme(s) that catalyzes one or more of the key reactions in this pathway were predicted in Arabidopsis thaliana col. Summary from MetaCyc: General Background At the time of this review, over 130 fully characterized gibberellins (starting with GA1 [PMID 5638147]) have been identified in more than a hundred vascular plant species, seven bacteria and seven fungi [PMID 11986764]. Of these gibberellins only a few have biological activity. Many of the GAs identified early in the history of the discovery of these hormones are the ones which possess the highest biological activity. These include GA1, GA3, GA4, GA5, GA6 and GA7. GA1 is the most active GA for stem elongation in Zea mays and Pisum sativum, while GA4 is the most active GA in Cucurbitaceae and in Arabidopsis thaliana. GA3 (gibberellic acid), on the other hand, has been identified in more than 40 plants and is the major GA in the fungus Gibberella fujikuroi. GA3 is used commercially to promote seed germination, stem elongation and fruit growth. In Lolium, GA5 and GA6 have been shown to enhance flowering, whilst GA1 and GA4 enhanced stem elongation [PMID 12475622]. Gibberellins are diterpenes which, in higher plants, are synthesized in the plastids from glyceraldehyde-3-phosphate and pyruvate via the isopentenyl diphosphate (IPP). They all have either 19 or 20 carbon units grouped into either four or five ring systems (see gibberellin A12 and gibberellin A9, respectively). The fifth ring is a lactone ring. GAs containing a tetracyclic ent-gibberellane structure (gibberellin A12) are called C20-GAs, whereas GAs containing a pentacyclic 20-nor-ent-gibberellane structure (gibberellin A9) are called C19-GAs. C20-GAs do not usually have biological activity but can be metabolized to active C19-GAs (note that not all C19-GAs are bioactive). Gibberellins are believed to be synthesized in young tissues of the shoot and also the developing seed. It is uncertain whether young root tissues also produce gibberellins. There is also some evidence that leaves may be the source of some biosynthesis. Active gibberellins show many physiological effects, each depending on the type of gibberellin present as well as the species of plant. Some of the physiological processes stimulated by gibberellins are: i) stimulation of stem elongation by stimulating cell division and elongation, ii) stimulation of bolting/flowering in response to long days, iii) interruption of seed dormancy in plants requiring stratification or light to induce germination, iv) stimulation of enzyme production (α-amylases) in germinating cereal grains for mobilization of seed reserves, v) induction of maleness in dioecious flowers (sex expression), vi) parthenocarpic (seedless) fruit development, and vii) delay of senescence in leaves and citrus fruits. Certain commercial chemicals which are used to stunt growth do so in part because they block the synthesis of gibberellins. Some of these chemicals are phosphon D, AMO-1618, cycocel, ancymidol and paclobutrazol (more inhibitors of GA biosynthesis can be found in ). During active growth, the plant will maintain gibberellin homeostasis by metabolizing most gibberellins by rapid hydroxylation to inactive conjugates. Active gibberellin A3 is degraded much slower which helps to explain the symptoms observed in the disease bakanae caused by the rice pathogen Gibberella fujikuroi. This pathogen produces large amounts of GA3 which it secretes. Inactive conjugates might be stored or translocated via the phloem and xylem before their release (activation) at the proper time and in the proper tissue. About This Pathway The irreversible deactivation of GAs is achieved by 2β-hydroxylation of the active form. This reaction is performed by dioxygenases known as gibberellin 2-oxidases (GA 2-oxidases) which are essential for effective regulation of GA concentration in planta. In some tissues such as the cotyledons and the testae of some developing seeds, 2β-hydroxylation is pushed further to form a ketone, hence giving rise to compounds known as 'GA-catabolites'. These catabolites appear as dicarboxylic acids with an open lactone ring. It has however been postulated that this open form might be artefactual and the result of the analytical procedure. Study of recombinant GA 2-oxidases expressed in E.coli showed that ketone formation is relatively inefficient and only occurs when the enzymes is present at high concentrations. Deactivation of gibberellins by 2β-hydroxylation is not observed in Gibberella fujikuroi.

Reaction steps:
1. gibberellin A4 + 2-oxoglutarate + dioxygen => gibberellin A34 + succinate + CO2 (EC 1.14.11.13; RXN-6550)
   enzyme: gibberellin 4 2-oxidase, encoded by GA2ox4 (AT1G47990); evidence: PMID 16139211. Note: GA2ox4 is a gibberellin 2-oxidase that catalyzes the hydroxylation of C19 gibberellins [PMID 16139211].
   enzyme: gibberellin 4 2-beta-dioxygenase, encoded by GA2ox6 (AT1G02400); evidence: PMID 18805991. Note: GA2ox6 is a 2-oxidase that targets C-19 gibberellins. It does not act on C-20 gibberellins such as GA53 in vitro [PMID 18805991].
   enzyme: gibberellin 4 2-oxidase, encoded by GA2ox1 (AT1G78440); evidence: PMID 10200325. Note: The Arabidopsis thaliana GA2ox1 gene was expressed in E.coli and shown to encode for a gibberellin (GA) 2-oxidase (AtGA2OX1). Cell lysates of E.coli expressing GA2ox1 could catalyze the 2-oxidation of a variety of GAs, including GA1, GA4, GA9 and GA20; they were converted to GA8, GA34, GA51 and GA29, respectively [PMID 10200325]. GA9 is the preferred substrate for this enzyme. GA20 is 2β-hydroxylated more efficiently than GA4 (which turns out to be a relatively poor substrate for this enzyme) but no GA29-catabolite is detected after incubations with GA20 [PMID 10200325]. Overall this enzyme appears to show a preference for GAs with a C19 skeleton.
   enzyme: gibberellin 4 2-oxidase, encoded by GA2ox3 (AT2G34555); evidence: PMID 10200325. Note: The Arabidopsis thaliana GA2ox3 gene was expressed in E.coli and shown to encode for a gibberellin (GA) 2-oxidase (AtGA2OX3). Cell lysates of E.coli expressing GA2ox3 could catalyze the 2-oxidation of a variety of GAs, including GA1 and GA20; they were converted to GA8 and GA29, respectively [PMID 10200325]. GA4 and GA9 were also hydroxylated to their 2β-form, respectively GA34 and GA51. Whereas GA34 was further metabolized to produce GA34-catabolite (low yield), GA51 was not further oxidized. Interestingly, traces of GA8-catabolite, the product of oxidization of GA8 were also detected. GA9 and GA4 are the preferred substrates for this enzyme. GA20 is 2β-hydroxylated more efficiently than GA4 but no GA29-catabolite is detected after incubations with GA20 [PMID 10200325]. Overall this enzyme appears to show a preference for GAs with a C19 skeleton.
   enzyme: gibberellin 4 2-oxidase, encoded by GA2ox2 (AT1G30040); evidence: PMID 10200325. Note: The Arabidopsis thaliana GA2ox2 gene was expressed in E.coli and shown to encode for a gibberellin (GA) 2-oxidase (AtGA2OX2). Cell lysates of E.coli expressing GA2ox2 could catalyze the 2-oxidation of a variety of GAs, including GA1 and GA20; they were converted to GA8 and GA29, respectively [PMID 10200325]. GA4 and GA9 were also hydroxylated to their 2β-form, respectively GA34 and GA51, which were in turn further metabolized to produce GA34-catabolite (low yield) and GA51-catabolite. GA9 is the preferred substrate for this enzyme. GA20 is 2β-hydroxylated more efficiently than GA4 (which turns out to be a relatively poor substrate) but no GA29-catabolite is detected after incubations with GA20 [PMID 10200325]. Overall this enzyme appears to show a preference for GAs with a C19 skeleton. This is confirmed by the observation that AtGA2OX2 will metabolize the open lactone form of GA15 less efficiently than GA15 in its close lactone form.
2. gibberellin A34 + 2-oxoglutarate + dioxygen => H+ + gibberellin A34-catabolite + succinate + CO2 + H2O (EC 1.14.20; RXN-292)
   enzyme: gibberellin 34 2-oxidase, encoded by GA2ox3 (AT2G34555); evidence: PMID 10200325. Note: The Arabidopsis thaliana GA2ox3 gene was expressed in E.coli and shown to encode for a gibberellin (GA) 2-oxidase (AtGA2OX3). Cell lysates of E.coli expressing GA2ox3 could catalyze the 2-oxidation of a variety of GAs, including GA1 and GA20; they were converted to GA8 and GA29, respectively [PMID 10200325]. GA4 and GA9 were also hydroxylated to their 2β-form, respectively GA34 and GA51. Whereas GA34 was further metabolized to produce GA34-catabolite (low yield), GA51 was not further oxidized. Interestingly, traces of GA8-catabolite, the product of oxidization of GA8 were also detected. GA9 and GA4 are the preferred substrates for this enzyme. GA20 is 2β-hydroxylated more efficiently than GA4 but no GA29-catabolite is detected after incubations with GA20 [PMID 10200325]. Overall this enzyme appears to show a preference for GAs with a C19 skeleton.
   enzyme: gibberellin 34 2-oxidase, encoded by GA2ox2 (AT1G30040); evidence: PMID 10200325. Note: The Arabidopsis thaliana GA2ox2 gene was expressed in E.coli and shown to encode for a gibberellin (GA) 2-oxidase (AtGA2OX2). Cell lysates of E.coli expressing GA2ox2 could catalyze the 2-oxidation of a variety of GAs, including GA1 and GA20; they were converted to GA8 and GA29, respectively [PMID 10200325]. GA4 and GA9 were also hydroxylated to their 2β-form, respectively GA34 and GA51, which were in turn further metabolized to produce GA34-catabolite (low yield) and GA51-catabolite. GA9 is the preferred substrate for this enzyme. GA20 is 2β-hydroxylated more efficiently than GA4 (which turns out to be a relatively poor substrate) but no GA29-catabolite is detected after incubations with GA20 [PMID 10200325]. Overall this enzyme appears to show a preference for GAs with a C19 skeleton. This is confirmed by the observation that AtGA2OX2 will metabolize the open lactone form of GA15 less efficiently than GA15 in its close lactone form.
3. gibberellin A9 + 2-oxoglutarate + dioxygen => gibberellin A51 + succinate + CO2 (EC 1.14.11.13; RXN-171)
   enzyme: gibberellin 9 2-oxidase, encoded by GA2ox4 (AT1G47990); evidence: PMID 16139211. Note: GA2ox4 is a gibberellin 2-oxidase that catalyzes the hydroxylation of C19 gibberellins [PMID 16139211].
   enzyme: gibberellin 9 2-beta-dioxygenase, encoded by GA2ox6 (AT1G02400); evidence: PMID 18805991. Note: GA2ox6 is a 2-oxidase that targets C-19 gibberellins. It does not act on C-20 gibberellins such as GA53 in vitro [PMID 18805991].
   enzyme: gibberellin 9 2-oxidase, encoded by GA2ox1 (AT1G78440); evidence: PMID 10200325. Note: The Arabidopsis thaliana GA2ox1 gene was expressed in E.coli and shown to encode for a gibberellin (GA) 2-oxidase (AtGA2OX1). Cell lysates of E.coli expressing GA2ox1 could catalyze the 2-oxidation of a variety of GAs, including GA1, GA4, GA9 and GA20; they were converted to GA8, GA34, GA51 and GA29, respectively [PMID 10200325]. GA9 is the preferred substrate for this enzyme. GA20 is 2β-hydroxylated more efficiently than GA4 (which turns out to be a relatively poor substrate for this enzyme) but no GA29-catabolite is detected after incubations with GA20 [PMID 10200325]. Overall this enzyme appears to show a preference for GAs with a C19 skeleton.
   enzyme: gibberellin 9 2-oxidase, encoded by GA2ox3 (AT2G34555); evidence: PMID 10200325. Note: The Arabidopsis thaliana GA2ox3 gene was expressed in E.coli and shown to encode for a gibberellin (GA) 2-oxidase (AtGA2OX3). Cell lysates of E.coli expressing GA2ox3 could catalyze the 2-oxidation of a variety of GAs, including GA1 and GA20; they were converted to GA8 and GA29, respectively [PMID 10200325]. GA4 and GA9 were also hydroxylated to their 2β-form, respectively GA34 and GA51. Whereas GA34 was further metabolized to produce GA34-catabolite (low yield), GA51 was not further oxidized. Interestingly, traces of GA8-catabolite, the product of oxidization of GA8 were also detected. GA9 and GA4 are the preferred substrates for this enzyme. GA20 is 2β-hydroxylated more efficiently than GA4 but no GA29-catabolite is detected after incubations with GA20 [PMID 10200325]. Overall this enzyme appears to show a preference for GAs with a C19 skeleton.
   enzyme: gibberellin 9 2-oxidase, encoded by GA2ox2 (AT1G30040); evidence: PMID 10200325. Note: The Arabidopsis thaliana GA2ox2 gene was expressed in E.coli and shown to encode for a gibberellin (GA) 2-oxidase (AtGA2OX2). Cell lysates of E.coli expressing GA2ox2 could catalyze the 2-oxidation of a variety of GAs, including GA1 and GA20; they were converted to GA8 and GA29, respectively [PMID 10200325]. GA4 and GA9 were also hydroxylated to their 2β-form, respectively GA34 and GA51, which were in turn further metabolized to produce GA34-catabolite (low yield) and GA51-catabolite. GA9 is the preferred substrate for this enzyme. GA20 is 2β-hydroxylated more efficiently than GA4 (which turns out to be a relatively poor substrate) but no GA29-catabolite is detected after incubations with GA20 [PMID 10200325]. Overall this enzyme appears to show a preference for GAs with a C19 skeleton. This is confirmed by the observation that AtGA2OX2 will metabolize the open lactone form of GA15 less efficiently than GA15 in its close lactone form.
4. gibberellin A51 + 2-oxoglutarate + dioxygen => H+ + gibberellin A51-catabolite + succinate + CO2 + H2O (EC 1.14.20; RXN-172)
   enzyme: gibberellin 51 2-oxidase, encoded by GA2ox2 (AT1G30040); evidence: PMID 10200325. Note: The Arabidopsis thaliana GA2ox2 gene was expressed in E.coli and shown to encode for a gibberellin (GA) 2-oxidase (AtGA2OX2). Cell lysates of E.coli expressing GA2ox2 could catalyze the 2-oxidation of a variety of GAs, including GA1 and GA20; they were converted to GA8 and GA29, respectively [PMID 10200325]. GA4 and GA9 were also hydroxylated to their 2β-form, respectively GA34 and GA51, which were in turn further metabolized to produce GA34-catabolite (low yield) and GA51-catabolite. GA9 is the preferred substrate for this enzyme. GA20 is 2β-hydroxylated more efficiently than GA4 (which turns out to be a relatively poor substrate) but no GA29-catabolite is detected after incubations with GA20 [PMID 10200325]. Overall this enzyme appears to show a preference for GAs with a C19 skeleton. This is confirmed by the observation that AtGA2OX2 will metabolize the open lactone form of GA15 less efficiently than GA15 in its close lactone form.
5. gibberellin A20 + 2-oxoglutarate + dioxygen => gibberellin A29 + succinate + CO2 (EC 1.14.11.13; RXN-113)
   enzyme: gibberellin 20 2-oxidase, encoded by GA2ox4 (AT1G47990); evidence: PMID 16139211. Note: GA2ox4 is a gibberellin 2-oxidase that catalyzes the hydroxylation of C19 gibberellins [PMID 16139211].
   enzyme: gibberellin 20 2-beta-dioxygenase, encoded by GA2ox6 (AT1G02400); evidence: PMID 18805991. Note: GA2ox6 is a 2-oxidase that targets C-19 gibberellins. It does not act on C-20 gibberellins such as GA53 in vitro [PMID 18805991].
   enzyme: gibberellin 20 2-oxidase, encoded by GA2ox1 (AT1G78440); evidence: PMID 10200325. Note: The Arabidopsis thaliana GA2ox1 gene was expressed in E.coli and shown to encode for a gibberellin (GA) 2-oxidase (AtGA2OX1). Cell lysates of E.coli expressing GA2ox1 could catalyze the 2-oxidation of a variety of GAs, including GA1, GA4, GA9 and GA20; they were converted to GA8, GA34, GA51 and GA29, respectively [PMID 10200325]. GA9 is the preferred substrate for this enzyme. GA20 is 2β-hydroxylated more efficiently than GA4 (which turns out to be a relatively poor substrate for this enzyme) but no GA29-catabolite is detected after incubations with GA20 [PMID 10200325]. Overall this enzyme appears to show a preference for GAs with a C19 skeleton.
   enzyme: gibberellin 20 2-oxidase, encoded by GA2ox3 (AT2G34555); evidence: PMID 10200325. Note: The Arabidopsis thaliana GA2ox3 gene was expressed in E.coli and shown to encode for a gibberellin (GA) 2-oxidase (AtGA2OX3). Cell lysates of E.coli expressing GA2ox3 could catalyze the 2-oxidation of a variety of GAs, including GA1 and GA20; they were converted to GA8 and GA29, respectively [PMID 10200325]. GA4 and GA9 were also hydroxylated to their 2β-form, respectively GA34 and GA51. Whereas GA34 was further metabolized to produce GA34-catabolite (low yield), GA51 was not further oxidized. Interestingly, traces of GA8-catabolite, the product of oxidization of GA8 were also detected. GA9 and GA4 are the preferred substrates for this enzyme. GA20 is 2β-hydroxylated more efficiently than GA4 but no GA29-catabolite is detected after incubations with GA20 [PMID 10200325]. Overall this enzyme appears to show a preference for GAs with a C19 skeleton.
   enzyme: gibberellin 20 2-oxidase, encoded by GA2ox2 (AT1G30040); evidence: PMID 10200325. Note: The Arabidopsis thaliana GA2ox2 gene was expressed in E.coli and shown to encode for a gibberellin (GA) 2-oxidase (AtGA2OX2). Cell lysates of E.coli expressing GA2ox2 could catalyze the 2-oxidation of a variety of GAs, including GA1 and GA20; they were converted to GA8 and GA29, respectively [PMID 10200325]. GA4 and GA9 were also hydroxylated to their 2β-form, respectively GA34 and GA51, which were in turn further metabolized to produce GA34-catabolite (low yield) and GA51-catabolite. GA9 is the preferred substrate for this enzyme. GA20 is 2β-hydroxylated more efficiently than GA4 (which turns out to be a relatively poor substrate) but no GA29-catabolite is detected after incubations with GA20 [PMID 10200325]. Overall this enzyme appears to show a preference for GAs with a C19 skeleton. This is confirmed by the observation that AtGA2OX2 will metabolize the open lactone form of GA15 less efficiently than GA15 in its close lactone form.
6. gibberellin A29 + 2-oxoglutarate + dioxygen => H+ + gibberellin A29-catabolite + succinate + CO2 + H2O (EC 1.14.20; RXN-114)
   no enzyme is linked to this step in the database
7. gibberellin A1 + 2-oxoglutarate + dioxygen => gibberellin A8 + succinate + CO2 (EC 1.14.11.13; RXN-115)
   enzyme: Gibberellin 20 oxidase 1, encoded by GA20ox1 (AT4G25420); evidence: PMID 7630935, 2236013. Note: The isoform GA20OX1 of Arabidopsis thaliana gibberellin 20-oxidase (GA 20-oxidase) was expressed in E. coli. The bacterial cell lysate containing the recombinant GA 20-oxidase could convert GA12 mostly into GA15 and GA9 although GA24, as well as trace amounts of GA25. Additionally, GA20X1 was able to use GA53 as substrate albeit with lesser efficiency [PMID 7630935]. Nonetheless when GA53 was used as substrate, only GA44 was detected as a product of the reaction. This is in contrast to the activity of Pisum sativum gibberellin 20-oxidase, which could convert GA53 into several gibberellins of the early 13-hydroxylation branch of the gibberellin biosynthesis pathway. At the time of this review, this enzyme has not been further characterized.
   enzyme: Gibberellin 2-beta-dioxygenase 7, encoded by GA2ox7 (AT1G50960); evidence: PMID 12509528. Note: The Arabidopsis thaliana GA2ox7 gene was expressed in E.coli and shown to encode for a gibberellin (GA) 2-oxidase (AtGA2OX7). Cell lysates of E.coli expressing GA2ox7 could catalyze the 2-oxidation of GAs with a C20 skeleton, such as GA12 and GA53 that were converted to GA110 and GA97, respectively [PMID 12509528]. GAs with a C19 skeleton, such as GA1, GA4, GA9 and GA20, were not metabolized by AtGA2OX7.
   enzyme: gibberellin 2beta-dioxygenase, encoded by AT3G47190, AT1G14130, AT3G21420, AT5G58660, AT2G38500, AT3G11150, AT3G46500
   enzyme: gibberellin 1 2-oxidase, encoded by GA2ox4 (AT1G47990); evidence: PMID 16139211. Note: GA2ox4 is a gibberellin 2-oxidase that catalyzes the hydroxylation of C19 gibberellins [PMID 16139211].
   enzyme: gibberellin 1 2-beta-dioxygenase, encoded by GA2ox6 (AT1G02400); evidence: PMID 18805991. Note: GA2ox6 is a 2-oxidase that targets C-19 gibberellins. It does not act on C-20 gibberellins such as GA53 in vitro [PMID 18805991].
   enzyme: gibberellin 1 2-oxidase, encoded by GA2ox1 (AT1G78440); evidence: PMID 10200325. Note: The Arabidopsis thaliana GA2ox1 gene was expressed in E.coli and shown to encode for a gibberellin (GA) 2-oxidase (AtGA2OX1). Cell lysates of E.coli expressing GA2ox1 could catalyze the 2-oxidation of a variety of GAs, including GA1, GA4, GA9 and GA20; they were converted to GA8, GA34, GA51 and GA29, respectively [PMID 10200325]. GA9 is the preferred substrate for this enzyme. GA20 is 2β-hydroxylated more efficiently than GA4 (which turns out to be a relatively poor substrate for this enzyme) but no GA29-catabolite is detected after incubations with GA20 [PMID 10200325]. Overall this enzyme appears to show a preference for GAs with a C19 skeleton.
   enzyme: Gibberellin 20 oxidase 3, encoded by GA20ox3 (AT5G07200); evidence: PMID 7630935. Note: The isoform GA20OX3 of Arabidopsis thaliana gibberellin 20-oxidase (GA 20-oxidase) was expressed in E. coli. The bacterial cell lysate containing the recombinant GA 20-oxidase efficiently converts GA12 mostly into GA9 (95%) as well as small amounts of GA25 (5%). Unlike the two Arabidopsis GA 20-oxidase GA20OX1 and GA20OX2, no traces of GA15 GA24 were detected [PMID 7630935]. Additionally, of the three Arabidopsis GA20X mentioned here, GA20OX3 was the only one that could convert GA53 relatively efficiently [PMID 7630935]. The conversion of GA53 led to the production of GA44 as well as small amounts of GA19 and GA20. At the time of this review, this enzyme has not been further characterized.
   enzyme: gibberellin 1 2-oxidase, encoded by GA2ox3 (AT2G34555); evidence: PMID 10200325. Note: The Arabidopsis thaliana GA2ox3 gene was expressed in E.coli and shown to encode for a gibberellin (GA) 2-oxidase (AtGA2OX3). Cell lysates of E.coli expressing GA2ox3 could catalyze the 2-oxidation of a variety of GAs, including GA1 and GA20; they were converted to GA8 and GA29, respectively [PMID 10200325]. GA4 and GA9 were also hydroxylated to their 2β-form, respectively GA34 and GA51. Whereas GA34 was further metabolized to produce GA34-catabolite (low yield), GA51 was not further oxidized. Interestingly, traces of GA8-catabolite, the product of oxidization of GA8 were also detected. GA9 and GA4 are the preferred substrates for this enzyme. GA20 is 2β-hydroxylated more efficiently than GA4 but no GA29-catabolite is detected after incubations with GA20 [PMID 10200325]. Overall this enzyme appears to show a preference for GAs with a C19 skeleton.
   enzyme: gibberellin 1 2-oxidase, encoded by GA2ox2 (AT1G30040); evidence: PMID 10200325. Note: The Arabidopsis thaliana GA2ox2 gene was expressed in E.coli and shown to encode for a gibberellin (GA) 2-oxidase (AtGA2OX2). Cell lysates of E.coli expressing GA2ox2 could catalyze the 2-oxidation of a variety of GAs, including GA1 and GA20; they were converted to GA8 and GA29, respectively [PMID 10200325]. GA4 and GA9 were also hydroxylated to their 2β-form, respectively GA34 and GA51, which were in turn further metabolized to produce GA34-catabolite (low yield) and GA51-catabolite. GA9 is the preferred substrate for this enzyme. GA20 is 2β-hydroxylated more efficiently than GA4 (which turns out to be a relatively poor substrate) but no GA29-catabolite is detected after incubations with GA20 [PMID 10200325]. Overall this enzyme appears to show a preference for GAs with a C19 skeleton. This is confirmed by the observation that AtGA2OX2 will metabolize the open lactone form of GA15 less efficiently than GA15 in its close lactone form.
   enzyme: Gibberellin 2-beta-dioxygenase 8, encoded by GA2ox8 (AT4G21200); evidence: PMID 12509528. Note: The Arabidopsis thaliana GA2ox8 gene was expressed in E.coli and shown to encode for a gibberellin (GA) 2-oxidase (AtGA2OX8). Cell lysates of E.coli expressing GA2ox8 could catalyze the 2-oxidation of GAs with a C20 skeleton, such as GA12 and GA53 that were converted to GA110 and GA97, respectively [PMID 12509528]. GAs with a C19 skeleton, such as GA1, GA4, GA9 and GA20, were not metabolized by AtGA2OX8.
8. gibberellin A8 + 2-oxoglutarate + dioxygen => H+ + gibberellin A8-catabolite + succinate + CO2 + H2O (EC 1.14.20; RXN-118)
   enzyme: gibberellin 8 2-oxidase, encoded by GA2ox3 (AT2G34555); evidence: PMID 10200325. Note: The Arabidopsis thaliana GA2ox3 gene was expressed in E.coli and shown to encode for a gibberellin (GA) 2-oxidase (AtGA2OX3). Cell lysates of E.coli expressing GA2ox3 could catalyze the 2-oxidation of a variety of GAs, including GA1 and GA20; they were converted to GA8 and GA29, respectively [PMID 10200325]. GA4 and GA9 were also hydroxylated to their 2β-form, respectively GA34 and GA51. Whereas GA34 was further metabolized to produce GA34-catabolite (low yield), GA51 was not further oxidized. Interestingly, traces of GA8-catabolite, the product of oxidization of GA8 were also detected. GA9 and GA4 are the preferred substrates for this enzyme. GA20 is 2β-hydroxylated more efficiently than GA4 but no GA29-catabolite is detected after incubations with GA20 [PMID 10200325]. Overall this enzyme appears to show a preference for GAs with a C19 skeleton.
9. 2 H+ + gibberellin A44 (closed lactone form) + 2-oxoglutarate + dioxygen => gibberellin A98 + succinate + CO2 (EC 1.14.11.13; RXN-886)
   no enzyme is linked to this step in the database
10. gibberellin A53 + 2-oxoglutarate + dioxygen => gibberellin A97 + succinate + CO2 (EC 1.14.11; RXN-991)
   enzyme: gibberellin53 2-oxidase, encoded by GA2ox7 (AT1G50960); evidence: PMID 12509528. Note: The Arabidopsis thaliana GA2ox7 gene was expressed in E.coli and shown to encode for a gibberellin (GA) 2-oxidase (AtGA2OX7). Cell lysates of E.coli expressing GA2ox7 could catalyze the 2-oxidation of GAs with a C20 skeleton, such as GA12 and GA53 that were converted to GA110 and GA97, respectively [PMID 12509528]. GAs with a C19 skeleton, such as GA1, GA4, GA9 and GA20, were not metabolized by AtGA2OX7.
   enzyme: gibberellin53 2-oxidase, encoded by GA2ox8 (AT4G21200); evidence: PMID 12509528. Note: The Arabidopsis thaliana GA2ox8 gene was expressed in E.coli and shown to encode for a gibberellin (GA) 2-oxidase (AtGA2OX8). Cell lysates of E.coli expressing GA2ox8 could catalyze the 2-oxidation of GAs with a C20 skeleton, such as GA12 and GA53 that were converted to GA110 and GA97, respectively [PMID 12509528]. GAs with a C19 skeleton, such as GA1, GA4, GA9 and GA20, were not metabolized by AtGA2OX8.
11. gibberellin A12 + 2-oxoglutarate + dioxygen => gibberellin A110 + succinate + CO2 (EC 1.14.11; RXN-947)
   enzyme: gibberellin12 2-oxidase, encoded by GA2ox7 (AT1G50960); evidence: PMID 12509528. Note: The Arabidopsis thaliana GA2ox7 gene was expressed in E.coli and shown to encode for a gibberellin (GA) 2-oxidase (AtGA2OX7). Cell lysates of E.coli expressing GA2ox7 could catalyze the 2-oxidation of GAs with a C20 skeleton, such as GA12 and GA53 that were converted to GA110 and GA97, respectively [PMID 12509528]. GAs with a C19 skeleton, such as GA1, GA4, GA9 and GA20, were not metabolized by AtGA2OX7.
   enzyme: gibberellin12 2-oxidase, encoded by GA2ox8 (AT4G21200); evidence: PMID 12509528. Note: The Arabidopsis thaliana GA2ox8 gene was expressed in E.coli and shown to encode for a gibberellin (GA) 2-oxidase (AtGA2OX8). Cell lysates of E.coli expressing GA2ox8 could catalyze the 2-oxidation of GAs with a C20 skeleton, such as GA12 and GA53 that were converted to GA110 and GA97, respectively [PMID 12509528]. GAs with a C19 skeleton, such as GA1, GA4, GA9 and GA20, were not metabolized by AtGA2OX8.

Genes (16): GA2OX4, GA2OX6, ATGA2OX1, ATGA2OX3, GA2OX2, GA20OX1, GA2OX7, AT3G47190, AT1G14130, GA20OX3, LBO1, AT5G58660, AT2G38500, AT3G11150, AT3G46500, GA2OX8
